PNKP: innate immunity interactions
Curated in InnateDB. Organism: Homo sapiens.

- APP physically associates with PNKP (physical association). protein array, PMID 21832049